Caption: The GABA metabolic pathway. The block in SSADH deficiency is indicated by the crosshatched box. Upward arrows indicate metabolite elevations in patients and aldh5a1−/− mice. High levels of GHB will inhibit presynaptic DA (dopamine) release and enhance turnover. The site of VGB acting on GABA-transaminase (GABA-T) is indicated. Additional abbreviations: GAD, glutamic acid decarboxylase; TCA, tricarboxylic acid.
Paper: Thirty Years Beyond Discovery—Clinical Trials in Succinic Semialdehyde Dehydrogenase Deficiency, a Disorder of GABA Metabolism. Kara R. Vogel, et al. J Inherit Metab Dis. ;36(3):401-410. PMC4349389, F1
Pathway figure: The GABA metabolic pathway
